A KEGG ortholog group

Pathways
* Dorso-ventral axis formation (map04320)

The ortholog described above: a component of the cytoplasm (encore)
KEGG ortholog K02360
Symbol: ENC

Genes in model organisms
* Drosophila melanogaster (fruit fly): enc

References
* Hawkins NC et al. Post-transcriptional regulation of gurken by encore is required for axis determination in Drosophila. Development 124:4801-10 (1997) PMID:9428416
* Ohlmeyer JT and Schupbach T. Encore facilitates SCF-Ubiquitin-proteasome-dependent proteolysis during Drosophila oogenesis. Development 130:6339-49 (2003) doi:10.1242/dev.00855
